A compound

## Properties
  Formula: C21H34O4
  Exact mass: 350.2457
  Mol weight: 350.49

Name of this compound: 5beta-Pregnane-3alpha,17alpha,20alpha-triol-11-one
KEGG compound C15368
Also called: Pregnanetriolone; (3alpha,5beta,20S)-3,17,20-Trihydroxypregnan-11-one

## Cross-references
  CAS: 603-99-6
  PubChem: 17396365
  NIKKAJI: J39.481E
